A biosynthetic gene cluster
Organism: Vibrio neptunius (NCBI taxon 170651)
Biosynthetic class: NRPS, Type I; PKS
Locus: JAFHLB010000021.1, positions 42581-74740. Evidence linking the locus to the compound: Knock-out studies; Gene expression correlated with compound production
Annotation: completeness unknown, quality questionable.

Genes, in cluster order
JYA62_15715 (MBN3579108.1; 325 aa, + strand): helix-turn-helix transcriptional regulator. predicted role: regulatory
JYA62_15720 (MBN3579109.1; 320 aa, + strand): helix-turn-helix transcriptional regulator. predicted role: regulatory
JYA62_15725 (MBN3579110.1; 655 aa, + strand): TonB-dependent receptor. predicted role: transport
JYA62_15730 (MBN3579111.1; 413 aa, + strand): MFS transporter. predicted role: transport
JYA62_15735 (MBN3579112.1; 2049 aa, + strand): amino acid adenylation domain-containing protein. predicted role: biosynthetic; domain order PP-binding - Heterocyclization - AMP-binding - PCP - Heterocyclization - PCP
JYA62_15740 (MBN3579113.1; 3992 aa, + strand): amino acid adenylation domain-containing protein. predicted role: biosynthetic; domain order PKS_KS(Hybrid-KS) - PKS_AT - PKS_KR - PP-binding - Heterocyclization - cMT - PCP - PP-binding - Heterocyclization - AMP-binding - PCP - Thioesterase
JYA62_15745 (MBN3579114.1; 361 aa, + strand): Gfo/Idh/MocA family oxidoreductase. predicted role: other
JYA62_15750 (MBN3579115.1; 278 aa, + strand): thioesterase. predicted role: biosynthetic, additional; domain order Thioesterase
JYA62_15755 (MBN3579116.1; 465 aa, + strand): salicylate synthase. predicted role: biosynthetic; domains SalSyn
JYA62_15760 (MBN3579117.1; 535 aa, + strand): AMP-binding protein. predicted role: biosynthetic, additional; domain order AMP-binding
JYA62_15765 (MBN3579118.1; 562 aa, - strand): ABC transporter ATP-binding protein. predicted role: transport
JYA62_15770 (MBN3579119.1; 550 aa, - strand): ABC transporter ATP-binding protein. predicted role: transport

References: PMID 34760718, doi:10.3389/fcimb.2021.750567, doi:10.1007/s00775-021-01916-1

This cluster makes piscibactin (MIBiG BGC0002613).

Compounds
piscibactin: SMILES C[C@@]1(CSC(=N1)C[C@@H]([C@@H]2CS[C@@H](N2)[C@H]3CSC(=N3)C4=CC=CC=C4O)O)C(=O)O; bioactivity: siderophore; database ids npatlas:NPA006148